Pathway figure: Postulated pathway for the production of LTQ
Paper: The Intrigues and Intricacies of the Biosynthetic Pathways for the Enzymatic Quinocofactors: PQQ, TTQ, CTQ, TPQ and LTQ‡. Judith P. Klinman, et al. Chem Rev. ;114(8):4343-4365. PMC3999297, S9

Caption: Postulated pathway for the production of LTQ. [Adapted from ref. (139)]. DPQ is dopaquinone.
